Organism: Bartonella tribocorum (strain DSM 28219 / CCUG 45778 / CIP 105476 / IBS 506)

Sub-pathway: menaquinol from 1,4-dihydroxy-2-naphthoate
Step 2 of 2: Ubiquinone/menaquinone biosynthesis C-methyltransferase UbiE, gene ubiE (BT_0040), UniProt A9ILA7, EC 2.1.1.163, 2.1.1.201
  a 2-demethylmenaquinol + S-adenosyl-L-methionine = a menaquinol + S-adenosyl-L-homocysteine + H(+) [RHEA:42640]
  a 2-methoxy-6-(all-trans-polyprenyl)benzene-1,4-diol + S-adenosyl-L-methionine = a 5-methoxy-2-methyl-3-(all-trans-polyprenyl)benzene-1,4-diol + S-adenosyl-L-homocysteine + H(+) [RHEA:28286]
  Evidence for the pathway: by sequence model

Pathway: menaquinone biosynthesis (quinol/quinone metabolism) in Bartonella tribocorum (strain DSM 28219 / CCUG 45778 / CIP 105476 / IBS 506).
